ArsR regulon
Corynebacterium urealyticum DSM 7109, RegPrecise 3

Biological process: Arsenic resistance
Effector: Arsenite; Arsenate
Regulator family: ArsR
Regulator locus tag: cur_0030
Regulog: ArsR - Corynebacteriaceae
Regulator type: Transcription factor
Regulation mode: repressor
Size: 3 genes in 2 operons
Method: comparative genomics reconstruction; positions are relative to the first gene's start codon

Regulated operons:
- arsR. Sites: ATATTGATGGTCATCGATAC at -66 (score 6); ATATAGATGACCGTCAATAT at -32 (score 6.1). Genes: arsR (cur_0030): Arsenic resistance transcriptional regulator ArsR, ArsR family.
- arsB-arsC. Sites: ATATTGACGGTCATCTATAT at -68 (score 6.1); GTATCGATGACCATCAATAT at -34 (score 6). Genes: arsB (cur_0031): Arsenite efflux membrane protein; arsC (cur_0032): Arsenate reductase (EC 1.20.4.1).
